Regulated operon: opuE
Species: Bacillus subtilis 168
Database: DBTBS 4.1

Genes
Genes Synonyms Direction Genome position Function COG ID
opuE yerK - 726840..728318 COG0591ER

Operon evidence: Northern blotting (1.6 kb transcript)
Reference: Spiegelhalter F & Bremer E (1998), Von Blohn C, et al. (1997), Whalen MB & Piggot PJ (1997)
Comments: readthrough into downstream sapB, leading to a 2.4 kb transcript.

Promoters

Binding factor Regulation Location Absolute position Binding seq.(cis-element) Experimental evidence
SigA Promoter -40:+3 728429..728471 CGCTTGAATGGCCGGGAATACTTTGTTAGGTTAAGTTACCAAG Von Blohn C, et al. (1997): PE
Spiegelhalter F & Bremer E (1998): NB RG DP SDM
SigB Promoter -38:+7 728438..728482 CAATGTTTCATCGCTTGAATGGCCGGGAATACTTTGTTAGGTTAA Von Blohn C, et al. (1997): PE DB
Spiegelhalter F & Bremer E (1998): NB RG DP SDM

Terminator

Terminator sequence Absolute position Position from stop codon Free energy [kcal/mol] Downstream of
AATAAGCCATCAAGCGCAGCTTGGTGGCTTTTGTGCTCTTGTT
     >>>>>>>>>>   <<<<<<<<<<
726810..726832
8..30
-17.2
opuE
